Reaction: 2,3-dihydroxybenzoate [side 1] = 2,3-dihydroxybenzoate [side 2]
Mass and charge balanced. Transport between compartments.

The same reaction in each source database:
- BiGG: 2,3-Dihydroxybenzoate [periplasm] = 2,3-Dihydroxybenzoate [extracellular]
- BiGG: 2,3-Dihydroxybenzoate [model boundary] = 2,3-Dihydroxybenzoate [extracellular]

Names: 2-3-Dihydroxybenzoate transport via diffusion extracellular to periplasm; 2-3-Dihydroxybenzoate exchange

Source identifiers: BiGG 23dhbtex, BiGG EX_23dhb_e
MetaNetX MNXR156318
